EC 1.9.3.1, cytochrome-c oxidase (SABIO-RK enzyme)
Other names: ferrocytochrome-c:oxygen oxidoreductase; cytochrome oxidase; cytochrome a3; cytochrome aa3; Warburg's respiratory enzyme; indophenol oxidase; indophenolase; complex IV (mitochondrial electron transport); ferrocytochrome c oxidase; NADH cytochrome c oxidase
Class: Oxidoreductases > Acting on a heme group of donors > With oxygen as acceptor

Reactions measured:
- O2 + 4 Ferrocytochrome c <-> 2 H2O + 4 Ferricytochrome c